Organism: Homo sapiens
Source: DisGeNet, disease

Members (13):
CALCA, CXCL8, GATA1, GSTM2, MTHFR, NTF3, PRDX2, PRDX6, RCAN1, S100B, SLC19A1, SOD1, VIP

Category: Trisomy 21, Meiotic Nondisjunction